Major abnormal signaling pathways in TNBC
PI3K/AKT/mTOR signaling pathway: an important driver and therapeutic target in triple-negative breast cancer. Huan-ping Zhang, et al. Breast Cancer. 2024 Apr 17;31(4). PMC11194209, F1

Major abnormal signaling pathways in TNBC. Although no clear driver gene has been found for TNBC at present, the occurrence and development of TNBC are closely related to the abnormalities of many signaling pathways. After NGS sequencing of many clinical samples, it was found that the EGFR signaling pathway, Notch signaling pathway, and Wnt signaling pathway were the most common abnormalities in patients with TNBC. This figure is drawn by AI

Candidate Homo sapiens genes, from OCR of the figure and alias matching: EGFR, NOTCH4, NOTCH1, FZD7, LRP6, EGF, LRP5, SHE, GRB2, PTEN, MTOR, APC
